Curated chemical-gene interactions, Comparative Toxicogenomics Database
Organism: Homo sapiens

The compound results in decreased activity of protein:
- AKR1C3 (PMID 17950253)

Interactions in context:
- the compound inhibits the reaction [AKR1C3 protein results in increased metabolism of 9,10-phenanthrenequinone] (PMID 17950253)
- the compound inhibits the reaction [AKR1C3 protein results in increased reduction of Androstenedione] (PMID 17950253)

Compound: N-(4-chlorobenzoyl)melatonin (MeSH C526888)
